Pathway figure: Toll-like receptor 4 (TLR4)-KO aggravates dextran sulfate sodium (DSS)-induced intestinal damage by attenuating cell cycle and cytokine-cytokine receptor interaction
Paper: Toll-like receptor 4 (TLR4) deficiency aggravates dextran sulfate sodium (DSS)-induced intestinal injury by down-regulating IL6, CCL2 and CSF3. Yun-Jie Shi, et al. Ann Transl Med. 2019 Dec;7(23):713. PMC6989995, SF1
Text mining of the figure suggests these Homo sapiens genes: ADCY10, RBL1, SMN1, EP300, KITLG, SKP2, MAPK14, MAPK3, MAPK8, MAPK11, MAPK13, MAPK12, MAPK1, MAPK9, MAPK10, ZBTB17, TMEM115, MAT1A, SERPINB9, PCNA, CCNH, CDK2, SULT1A2, MTTP, HDAC2, HDAC3, HDAC9, HDAC4, HDAC6, SIRT2, SIRT4, HDAC8, HDAC11, HDAC1, HDAC5, SIRT5, SIRT3, SIRT1, SIRT7, SIRT6, HDAC7, HDAC10, CA14, MCM2, MCM5, MCM6, MCM7, MCM3, MCM4, MCM8, MCMDC2, MCM9, SCN8A, ELL, ORC3, OSGEP, TNFRSF10C, TNF, PDLIM5, FOXC1, SAGE1, EDA, TRO, KMT2A

Caption: Toll-like receptor 4 (TLR4)-KO aggravates dextran sulfate sodium (DSS)-induced intestinal damage by attenuating cell cycle and cytokine-cytokine receptor interaction. (A) Map of cell cycle signaling pathway; (B) map of cytokine-cytokine receptor interaction signaling pathway.
